Molecular Regulation of Cotton Fiber Development: A Review
Molecular Regulation of Cotton Fiber Development: A Review. Masood Jan, et al. Int J Mol Sci. 2022 May;23(9):5004. PMC9101851, F4

A diagram summarizing the roles of multiple phytohormones in cotton fiber initiation. A schematic model showing the roles of various phytohormones during cotton fiber development. Arrows show promoting actions, and blocked blunted lines show inhibitory actions. Yellow lines indicate the inactivation pathway, green lines indicate the synthetic pathway, black lines indicate the regulatory pathway, and red lines indicate suppression.
